Causal activity model. Organism: Mus musculus.

1. activity of Ccser1 [mutant phenotype: PMID 37653038]
   is causally upstream of or within osteoclast differentiation [mutant phenotype: PMID 37653038]
2. activity of Ccser1 [mutant phenotype: PMID 37653038]
   is causally upstream of or within protein activation cascade [mutant phenotype: PMID 37653038]
3. activity of Ccser1 [mutant phenotype: PMID 37653038]
   is causally upstream of or within bone development [mutant phenotype: PMID 37653038]
4. activity of Ccser1 [mutant phenotype: PMID 37653038]
   is causally upstream of or within step 5 (regulation of protein binding) [mutant phenotype: PMID 37653038]
5. regulation of protein binding
   input: Akt1 [PMID 37653038]; Hsp90ab1 [PMID 37653038]
6. activity of Ccser1 [mutant phenotype: PMID 37653038]
   is causally upstream of or within step 7 (protein stabilization) [mutant phenotype: PMID 37653038]
7. protein stabilization
   input: Akt1 [PMID 37653038]
Other statements:
- Ccser1
- bone development
- molecular_function

Gene products: Akt1, Ccser1, Hsp90ab1

Model: Ccser1 mouse PMID:37653038